(2E,23Z,26Z,29Z,32Z,35Z)-octatriacontahexaenoyl-CoA (cpd40745) in ModelSEED biochemistry

formula C59H94N7O17P3S, charge -4; SMILES CC/C=C\C/C=C\C/C=C\C/C=C\C/C=C\CCCCCCCCCCCCCCCCCCC/C=C/C(=O)SCCNC(=O)CCNC(=O)[C@H](O)C(C)(C)COP(=O)([O-])OP(=O)([O-])OC[C@H]1O[C@@H](n2cnc3c(N)ncnc32)[C@H](O)[C@@H]1OP(=O)([O-])[O-]; InChIKey YGURXRLJAPLDGC-IQFANKKTSA-J

Synonyms: (2E,23Z,26Z,29Z,32Z,35Z)-octatriacontahexaenoyl-coenzyme A(4-); 2trans,23cis,26cis,29cis,32cis,35cis-octatriacontahexaenoyl-CoA(4-); 3'-phosphonatoadenosine 5'-{3-[(3R)-3-hydroxy-4-({3-[(2-{[(2E,23Z,26Z,29Z,32Z,35Z)-octatriaconta-2,23,26,29,32,35-hexaenoyl]sulfanyl}ethyl)amino]-3-oxopropyl}amino)-2,2-dimethyl-4-oxobutyl] diphosphate}

ChEBI 76483

Formed in:
- (3R)-hydroxy-(23Z,26Z,29Z,32Z,35Z)-octatriacontapentaenoyl-CoA <=> H2O + (2E,23Z,26Z,29Z,32Z,35Z)-octatriacontahexaenoyl-CoA (rxn51010)
Consumed in:
- NADPH + H+ + (2E,23Z,26Z,29Z,32Z,35Z)-octatriacontahexaenoyl-CoA => NADP + (23Z,26Z,29Z,32Z,35Z)-octatriacontapentaenoyl-CoA (rxn51011)